Drug: Metformin hydrochloride and sitagliptin phosphate
KEGG drug D10261
Also called: Janumet (TN)

Properties
Component: Metformin hydrochloride, (Sitagliptin phosphate hydrate | Sitagliptin | Sitagliptin phosphate)

Efficacy
Antidiabetic

Diseases
Type 2 diabetes mellitus

Class
Antidiabetic agent
DG02044  Hypoglycemic agent
DG03032  Combination of metformin and DPP-4 inhibitor

Classification
Anatomical Therapeutic Chemical (ATC) classification > A ALIMENTARY TRACT AND METABOLISM > A10 DRUGS USED IN DIABETES > A10B BLOOD GLUCOSE LOWERING DRUGS, EXCL. INSULINS > A10BD Combinations of oral blood glucose lowering drugs > A10BD07 Metformin and sitagliptin
USP drug classification > Blood Glucose Regulators > Antidiabetic Combinations > Metformin Hydrochloride/ Sitagliptin
Drug groups > Antidiabetic agent > DG02044  Hypoglycemic agent > DG03032  Combination of metformin and DPP-4 inhibitor
Drug classes > Antidiabetic agent > DG02044  Hypoglycemic agent
New drug approvals in Europe [br08329.html] > European public assessment reports (EPAR) authorised medicine

Comment
ATC code: A10BD07
Product: D10261<US>

Cross-references
PubChem: 163312292
» Japanese version   » Back
